Candidate Homo sapiens genes, from OCR of the figure and alias matching: MAPT, TUB

Caption: Molecular mechanism of neurofibrillary degeneration. Normal tau interacts with tubulin and stimulates its assembly and stabilizes microtubules. In AD brain, because of an imbalance in tau kinase and phosphatase activities and a change in its conformation induced by other post-translational changes or mutations as in inherited cases of FTDP-17, tau becomes abnormally hyperphosphorylated. The abnormally hyperphosphorylated tau resulting from any one of the above causes behaves as an inhibitory/toxic protein; it not only is unable to stimulate microtubule assembly and bind to microtubules, but also sequesters normal tau, MAP 1A / MAP1B and MAP2, and leads to inhibition of assembly and disruption of microtubules. The breakdown of the microtubule network in the affected neurons compromises axonal transport, leading to retrograde degeneration which, in turn, results in dementia. The association between the AD P-tau and normal tau in the presence of glycosylation results in the formation of neurofibrillary tangles. The tangles are ubiquitinated for degradation by the non-lysosomal ubiquitin pathway, but apparently this degradation, if any, is minimal. Unlike the non-polymerized abnormally hyperphosphorylated tau, the neurofibrillary tangles are inert but, with disease progression, these lesions grow in size and eventually might physically choke the affected cells to death.
Paper: Cytosolic Abnormally Hyperphosphorylated Tau But Not Paired Helical Filaments Sequester Normal MAPs and Inhibit Microtubule Assembly. Khalid Iqbal, et al. J Alzheimers Dis. ;14(4):365-370. PMC2676933, F1
Pathway figure: Molecular mechanism of neurofibrillary degeneration
